Pathway figure: Barriers to Immunotherapy in Ovarian Cancer: Metabolic, Genomic, and Immune Perturbations in the Tumour Microenvironment
Paper: Barriers to Immunotherapy in Ovarian Cancer: Metabolic, Genomic, and Immune Perturbations in the Tumour Microenvironment. Racheal Louise Johnson, et al. Cancers (Basel). 2021 Dec;13(24):6231. PMC8699358, F2
Possible Mus musculus genes, matched automatically to the figure's text: Hif1a, Cxcl12, Lag3

Caption: Hypoxia-driven immune escape within the tumour microenvironment (TME). The hypoxic environment promotes tumour production of interleukin (IL)-10 to recruit myeloid-derived suppressor cells (MDSCs) and regulatory T-cells (Tregs) to the TME. Hypoxia-induced expression of CC-chemokine ligand 28 (CCL28) and CXCL12 recruits Tregs to the TME. Hypoxia inducible factors (HIF)-1α and -2α transcriptionally upregulate vascular endothelial growth factors (VEGFs) to promote proangiogenic signalling in addition to recruiting Tregs to the TME. The HIF pathway also increases glucose transporters (GLUTs) to support substrate provision for tumour glycolysis. Upregulation of PD-L1 on tumour cells is HIF-1α-dependent. Impaired maturation and reduced production of cytokines such as interferon (IFN)-γ in dendritic cells (DCs) occurs in hypoxic environments. Upregulation of inhibitor programmed cell death ligand 1 (PD-L1) on DCs, Tregs, macrophages and MDSCs are all dependent on HIF signalling. TME Hypoxia regulates the expression of inhibitory checkpoint proteins. Cytotoxic T-lymphocyte antigen-4 (CTLA-4), lymphocyte activating 3 (LAG3), T-cell immunoglobulin domain and mucin domain 3 (TIM3) and PD-1 are up-regulated on CD8+ T-cells in a HIF-1α-dependent manner.
